F0F1-ATPase

Organism: Plasmodium falciparum 3D7
Source: Malaria Parasite Metabolic Pathways (MPMP)

Roles in the map and the genes that fill them:
- ATP synthase F0 subunit a-like protein: PF3D7_0719100
- ATP synthase F0 subunit b-like protein: PF3D7_1125100
- ATP synthase F0 subunit d-like protein, putative: PF3D7_0311800
- ATP synthase mitochondrial F1 complex assembly factor 1, putative: PF3D7_1209800
- ATP synthase mitochondrial F1 complex assembly factor 2, putative: PF3D7_1025200
- ATP synthase subunit alpha, mitochondrial (EC 3.6.3.14): PF3D7_0217100
- ATP synthase subunit beta, mitochondrial (EC 3.6.3.14): PF3D7_1235700
- ATP synthase subunit C, putative (EC 3.6.3.14): PF3D7_0705900
- ATP synthase subunit delta, mitochondrial, putative (EC 3.6.3.14): PF3D7_1147700
- ATP synthase subunit epsilon, mitochondrial, putative (EC 3.6.3.14): PF3D7_0715500
- ATP synthase subunit gamma, mitochondrial (EC 3.6.3.14): PF3D7_1311300
- ATP synthase subunit o, mitochondrial, putative (EC 3.6.3.14): PF3D7_1310000
- ATP synthase-associated protein: PF3D7_0620100 (ATP synthase-associated protein, ATPTG12); PF3D7_0825400 (ATPTG15); PF3D7_0934300 (ATP synthase-associated protein, ATP8); PF3D7_1024300 (ATP synthase-associated protein, ATPTG10); PF3D7_1141200
- ATP synthase-associated protein, putative: PF3D7_0107400; PF3D7_0306600 (ATP synthase-associated protein, putative, ATPTG17); PF3D7_0611300 (ATP synthase-associated protein, putative, ATPTG2); PF3D7_0815400 (ATP synthase-associated protein, putative, ATPTG3); PF3D7_1303000 (ATP synthase-associated protein, putative, ATPTG13); PF3D7_1360000

Category: Physiology > Mitochondrial functions
